1',3'-bis-[1-acyl-sn-glycero-3-phospho]-glycerol + (9Z,12Z)-octadecadienoyl-CoA = 1'-[1-acyl-2-(9Z,12Z)-octadecadienoyl-sn-glycero-3-phospho],3'-[1-acyl,2-hydroxy-sn-glycero-3-phospho]-glycerol + CoA
Rhea reaction RHEA:37687

Left side:
- 1',3'-bis-[1-acyl-sn-glycero-3-phospho]-glycerol [2,2'-dilysocardiolipin(2−)]: CHEBI:75137; formula C11H18O15P2R2, charge -2; SMILES *C(=O)OC[C@@H](O)COP(=O)([O-])OCC(O)COP(=O)([O-])OC[C@H](O)COC(*)=O
- (9Z,12Z)-octadecadienoyl-CoA [linoleoyl-CoA(4−)]: CHEBI:57383; formula C39H62N7O17P3S, charge -4; SMILES CCCCC/C=C\C/C=C\CCCCCCCC(=O)SCCNC(=O)CCNC(=O)[C@H](O)C(C)(C)COP(=O)([O-])OP(=O)([O-])OC[C@H]1O[C@@H](n2cnc3c(N)ncnc32)[C@H](O)[C@@H]1OP(=O)([O-])[O-]
Right side:
- 1'-[1-acyl-2-(9Z,12Z)-octadecadienoyl-sn-glycero-3-phospho],3'-[1-acyl,2-hydroxy-sn-glycero-3-phospho]-glycerol [2-linoleoyl-2'-monolysocardiolipin(2−)]: CHEBI:75209; formula C29H48O16P2R2, charge -2; SMILES *C(=O)OC[C@@H](O)COP(=O)([O-])OCC(O)COP(=O)([O-])OC[C@@H](COC(*)=O)OC(=O)CCCCCCC/C=C\C/C=C\CCCCC
- CoA [coenzyme A(4−)]: CHEBI:57287; formula C21H32N7O16P3S, charge -4; SMILES CC(C)(COP(=O)([O-])OP(=O)([O-])OC[C@H]1O[C@@H](n2cnc3c(N)ncnc32)[C@H](O)[C@@H]1OP(=O)([O-])[O-])[C@@H](O)C(=O)NCCC(=O)NCCS
Reaction SMILES (left to right): *C(=O)OC[C@@H](O)COP(=O)([O-])OCC(O)COP(=O)([O-])OC[C@H](O)COC(*)=O.CCCCC/C=C\C/C=C\CCCCCCCC(=O)SCCNC(=O)CCNC(=O)[C@H](O)C(C)(C)COP(=O)([O-])OP(=O)([O-])OC[C@H]1O[C@@H](N2C=NC3=C2N=CN=C3N)[C@H](O)[C@@H]1OP(=O)([O-])[O-]>>*C(=O)OC[C@@H](O)COP(=O)([O-])OCC(O)COP(=O)([O-])OC[C@@H](COC(*)=O)OC(=O)CCCCCCC/C=C\C/C=C\CCCCC.CC(C)(COP(=O)([O-])OP(=O)([O-])OC[C@H]1O[C@@H](N2C=NC3=C2N=CN=C3N)[C@H](O)[C@@H]1OP(=O)([O-])[O-])[C@@H](O)C(=O)NCCC(=O)NCCS
Status: approved, chemically balanced.
Specific form of: 1',3'-bis-[1-acyl-sn-glycero-3-phospho]-glycerol + an acyl-CoA = 1'-[1,2-diacyl-sn-glycero-3-phospho],3'-[1-acyl-sn-glycero-3-phospho]-glycerol + CoA (RHEA:39431)

Enzymes curated in Swiss-Prot (4 proteins, 4 organisms):
- Mus musculus (Mouse): Lclat1, Lysocardiolipin acyltransferase 1 (Q3UN02; physiological direction left-to-right; experimental; PMID:15152008)
- Danio rerio (Zebrafish) (Brachydanio rerio): lclat1, Lysocardiolipin acyltransferase 1 (Q6NYV8; physiological direction left-to-right; by similarity)
- Gallus gallus (Chicken): LCLAT1, Lysocardiolipin acyltransferase 1 (Q5F3X0; physiological direction left-to-right; by similarity)
- Homo sapiens (Human): LCLAT1, Lysocardiolipin acyltransferase 1 (Q6UWP7; physiological direction left-to-right; by similarity)

Literature: PMID:15152008
